Dihydromonacolin L (cpd11211) in ModelSEED biochemistry

formula C19H30O3, charge 0, mass 306.0; SMILES C[C@@H]1CC[C@@H]2[C@@H](CC[C@@H]3C[C@@H](O)CC(=O)O3)[C@@H](C)C=C[C@H]2C1; InChIKey AGNDLYBQPUJADV-VCWNUMGPSA-N

Synonyms: dihydromonacolin L lactone; dihydromonacolin-L

KEGG C15536; MetaCyc DIHYDROMONACOLIN-L

Formed in:
- 11 NADPH + S-Adenosyl-L-methionine + Acetyl-CoA + 18 H+ + 8 Malonyl-CoA => 6 H2O + 11 NADP + 9 CoA + 8 CO2 + S-Adenosyl-homocysteine + Dihydromonacolin L (rxn07217, EC 2.3.1.161)
Consumed in:
- Dihydromonacolin L => 11 NADPH + S-Adenosyl-L-methionine + Acetyl-CoA + 10 H+ + 8 Malonyl-CoA (rxn05017, EC 2.3.1.161)
- H2O + Dihydromonacolin L => H+ + dihydromonacolin L acid (rxn41288)